Dammarenediol-I
KEGG compound C08621

[Properties]
* Formula: C30H52O2
* Exact mass: 444.3967
* Mol weight: 444.73

[Classification]
* Lipids > PR  Prenol lipids > PR01 Isoprenoids > PR0106 C30 isoprenoids (triterpenes) > PR010608 Dammarane triterpenoids
* Phytochemical compounds > Terpenoids > Triterpenoids (C30) > Dammarenes

[Cross-references]
* CAS: 14351-28-1
* PubChem: 10814
* ChEBI: 4313
* LIPIDMAPS: LMPR0106080001
* KNApSAcK: C00003742
* NIKKAJI: J20.307F
